A compound

[Properties]
Formula: MgCO3
Exact mass: 83.9698
Mol weight: 84.31

The compound described above: Magnesium carbonate
KEGG compound C12893
Also called: Magnesium carbonate anhydrous

[Cross-references]
CAS: 546-93-0
PubChem: 583282
ChEBI: 31793
J-GLOBAL: J1.353F
